Operon: Carbamoyl Phosphate Synthetase (SMP0001888, PW001874)

Organism: Escherichia coli
Category: Metabolite Pathway / Signaling

Summary
The carAB operon in E. coli contains two genes which produce the alpha and beta, or small and large chains of the carbamoyl-phosphate synthase protein. This protein is involved in the L-arginine biosynthesis pathway, and because of this, it can be repressed by the arginine repressor protein. This repressor is preesent when arginine is, preventing the biosynthesis of excess arginine. The first gene in this operon, carA, encodes the alpha or small chain of carbamoyl-phosphate synthase. The second gene, carB, encodes the beta or large chain of the same protein. One of each subunit combines in a heterodimer, which then interact with three other heterodomers to form the final carbamoyl-phosphate synthase protein. This protein is used in the formation of carbamoyl phosphate from glutamine, hydrogen carbonate, ATP and water. This reaction is part of the L-arginine biosynthesis pathway.

Proteins
Arginine repressor (argR, P0A6D0); Carbamoyl-phosphate synthase small chain (carA, P0A6F1); Carbamoyl-phosphate synthase large chain (carB, P00968)

Reactions
1. Carbamoyl-phosphate synthase large chain => carbamoyl phosphate synthetase (carA, carB); in Cytosol
2. Carbamoyl-phosphate synthase large chain => ρ-independent terminator; in Cytosol
3. Promoter => Carbamoyl phosphate synthetase small chain; in Cytosol
4. Carbamoyl phosphate synthetase small chain => carbamoyl phosphate synthetase (carA, carB); in Cytosol

Regulation
Arginine repressor (argR) inhibits (-) Promoter

References
PMID 6330744, PMID 3065519, PMID 6377309, PMID 1630901, PMID 6308632